Elongation factor 1-alpha 1 (gene EEF1A1, UniProt P68104, HMDBP01875, locus 6q14.1); also called EF-1-alpha-1, EF-Tu, Elongation factor Tu, Eukaryotic elongation factor 1 A-1, Leukocyte receptor cluster member 7, eEF1A-1

Organism: Homo sapiens
EC: 3.6.5.-
Location: Cytoplasm
General function: Involved in GTPase activity
Specific function: This protein promotes the GTP-dependent binding of aminoacyl-tRNA to the A-site of ribosomes during protein biosynthesis
Domains: GTP_EFTU (PF00009), GTP_EFTU_D2 (PF03144), GTP_EFTU_D3 (PF03143)

Associated metabolites
Guanosine triphosphate; Guanosine diphosphate; Phosphate; Water

Gene Ontology
Component: cytoplasm; cell part; intracellular part
Function: translation elongation factor activity; translation factor activity, nucleic acid binding; gtpase activity; gtp binding; guanyl ribonucleotide binding; guanyl nucleotide binding; hydrolase activity, acting on acid anhydrides; nucleotide binding; catalytic activity; hydrolase activity; nucleic acid binding; nucleoside-triphosphatase activity; hydrolase activity, acting on acid anhydrides, in phosphorus-containing anhydrides; pyrophosphatase activity; purine nucleotide binding; rna binding; binding
Process: translational elongation; biosynthetic process; metabolic process; macromolecule biosynthetic process; cellular macromolecule biosynthetic process

References
PMID 15489334, PMID 15592455, PMID 19608861, PMID 16916647, PMID 18083107, PMID 17287340, PMID 18029264, PMID 3512269, PMID 2564392, PMID 2183196, PMID 3960725, PMID 3346208, PMID 2569467, PMID 12426392, PMID 12426393, PMID 17980171